Ccpg1 (MGI:MGI:1196419)
GO-CAM causal activity model. Organism: Mus musculus.

Annotated activities:
- Ccpg1 acts causally upstream of or within obsolete regulation of Rho guanyl-nucleotide exchange factor activity [PMID 17000758]
- Ccpg1 acts causally upstream of or within positive regulation of transcription by RNA polymerase II [PMID 17000758]
- Ccpg1 has protein binding; input Bcr [PMID 17000758]
- Ccpg1 has protein binding; input Src [PMID 17000758]
- Ccpg1 has protein binding; input Mcf2l [PMID 17000758]
- Ccpg1 has protein binding; input Mcf2 [PMID 17000758]
- Ccpg1 has protein binding; input Arhgef1 [PMID 17000758]
- Ccpg1 has protein binding; input Cdc42 [PMID 17000758]
- Ccpg1 has protein binding; input Fgd1 [PMID 17000758]
Other statements:
- Ccpg1 (located in membrane) [PMID 17000758]